Pathway: coenzyme A biosynthesis
Organism: Lactococcus lactis subsp. lactis (strain IL1403) (Streptococcus lactis)

Class: Cofactor biosynthesis

Sub-pathway: CoA from (R)-pantothenate
Step 1 of 5: Pantothenate kinase, gene coaA (LL1444), UniProt Q9CFM3, EC 2.7.1.33
  (R)-pantothenate + ATP = (R)-4'-phosphopantothenate + ADP + H(+) [RHEA:16373]
  Location: Cytoplasm
Step 4 of 5: Phosphopantetheine adenylyltransferase, gene coaD (LL2162), UniProt Q9CDQ6, EC 2.7.7.3
  (R)-4'-phosphopantetheine + ATP + H(+) = 3'-dephospho-CoA + diphosphate [RHEA:19801]
  Cofactors: Mg(2+)
  Location: Cytoplasm
  Function: Reversibly transfers an adenylyl group from ATP to 4'-phosphopantetheine, yielding dephospho-CoA (dPCoA) and pyrophosphate.
  Evidence for the pathway: by sequence model
Step 5 of 5: Dephospho-CoA kinase, gene coaE (LL0665), UniProt Q9CHQ8, EC 2.7.1.24
  3'-dephospho-CoA + ATP = ADP + CoA + H(+) [RHEA:18245]
  Location: Cytoplasm
  Evidence for the pathway: by sequence model
